Occurrence, A paroxysmal depolarizing shift leads to Occurrence, Epileptic seizure
Key event relationship 630, AOP-Wiki
Upstream event: Occurrence, A paroxysmal depolarizing shift
Downstream event: Occurrence, Epileptic seizure

Taxa (evidence): human (high), rat (high)

Part of:
- Binding to the picrotoxin site of ionotropic GABA receptors leading to epileptic seizures in adult brain (AOP 10)

Description:
Dichter and Ayala (1987) reviewed our current understanding of the simple focal seizure models, where interictal discharge (ID) and seizures seem most closely related. In acute focal epilepsy, during the ID, thousands of neurons in the focus synchronously undergo an unusually large depolarization (the paroxysmal depolarizing shift or PDS), superimposed on which is a burst of action potentials. The PDS is followed by a hyperpolarizing potential (the post-PDS HP) and neuronal inhibition. In areas surrounding the focus, many neurons are inhibited during the ID. In distant projection areas, neurons can be excited briefly but more often are inhibited during the ID, according to their synaptic interactions. Axons that end within the focus generate action potentials, which can "backfire" and propagate antidromically. In addition, during the ID, at the site of the focus, extracellular levels of K+ increase and levels of Ca2+ decrease, presumably because of exit of K+ from and entry of Ca2+ into neuronal processes during the intense neuronal activity.

Biological plausibility:
As reviewed by Dichter and Ayala (1987), when seizures develop, at least in the acute focus, the neurons show a characteristic sequence of events: the post-PDS HP becomes smaller, gradually disappears, and is replaced by a depolarization, on top of which are smaller depolarizing waves that resemble small PDSs. This series of events occurs synchronously in the population of neurons within the focus, and the EEG develops after discharges (ADs) after several successive IDs. The ADs become longer with each ID and then progress into a seizure. Meanwhile, near and distant areas of brain are brought into the seizure process, and the abnormal activity spreads. During this process, levels of extracellular K+ continue to increase until they reach a steady-state level well above normal, and levels of extracellular Ca2+ continue to decrease. Finally the seizure subsides, and the neuronal membrane hyperpolarizes well beyond control level. It is not known whether this orderly progression from IDs to seizures occurs in the same way in chronic epileptic foci or in many forms of human epilepsy.

Empirical evidence:
As summarized by Dichter and Ayala (1987), the EEG hallmarks of focal epilepsy both in animal models and in human epilepsy are the ictal, or seizure, discharge and the interictal spike discharge (ID). The EEG spike most often represents an electrophysiological marker for a hyperexcitable area of cortex and arises in or near an area with a high epileptogenic potential. As such, it has been considered the earliest and simplest electrical manifestation of the epileptic process and has been the target of extensive investigations. In some forms of epilepsy, seizure discharges can be seen to originate electrically and anatomically from the site of spike discharges, and the transition between spikes and seizures has been analyzed in these simple models. In other forms of epilepsy, however, the exact relation between spike discharge and the onset and localization of seizure discharges has been more difficult to determine. Depth electroencephalography from humans with focal epilepsy has demonstrated multiple patterns during the transition to seizure, only some of which resemble that seen in acute experimental focal epilepsy. Whether these observations indicate that the mechanisms underlying the transition in chronic human foci are different from those of the simple acute model is not yet clear.

Uncertainties and inconsistencies:
A crucial issue related to the development of the ID is how so many neurons within a focus develop simultaneous depolarizations. Synchronization may occur by any of several synaptic and nonsynaptic mechanisms: (i) recurrent synaptic excitation, (ii) antidromic activation of the afferent fibers, (iii) ephaptic interactions due to large currents that flow through extracellular spaces, (iv) changes in extracellular ionic concentrations, (v) electrical coupling between cortical neurons, and (vi) the diffuse liberation of modulators (Dichter and Ayala 1987). Two alternative hypotheses emerged, that could broadly be categorized as the epileptic neuron versus the epileptic network. In practice it really is impossible to divorce the two: epilepsy is essentially a collective phenomenon that requires synchrony amongst large numbers of neurons, but the reason for the excessive synchrony and excitation can be abnormal intrinsic properties (the epileptic neuron), or abnormal circuitry (the epileptic network), or both (in most cases) (Jefferys 2010).

Quantitative understanding:
Is it known how much change in the first event is needed to impact the second? No quantitative relationship has yet been established between these two key events.
Are there known modulators of the response-response relationships? Yes. For detailed description of known modulators, see Dichter and Ayala (1987).
Are there models or extrapolation approaches that help describe those relationships? Yes. For more information on different models and hypotheses, see Dichter and Ayala (1987) and Jeffreys (2010).

Taxonomic applicability:
Most lines of supporting evidence come from studies using human and rodent epilepsy models. See Dichter and Ayala (1987) and Jefferys (2010) for examples.

References:
Dichter MA, Ayala GF. 1987. Cellular mechanisms of epilepsy: A status report. Science 237: 157-164.
Jefferys JGR. 2010. Advances in understanding basic mechanisms of epilepsy and seizures. Seizure 19:638–46.